Isomerization: reactions of human microbiome metabolites

Source: MiMeDB, the Microbial Metabolites Database

Reactions (main precursor => main product):
beta-D-Glucose 6-phosphate => Fructose 6-phosphate; enzyme: Glucose-6-phosphate isomerase; found in 1 microbe, among them Escherichia coli; source PathBank
AICAR => PhosphoribosylformiminoAICAR-phosphate; enzyme: 1-(5-phosphoribosyl)-5-[(5-phosphoribosylamino)methylideneamino] imidazole-4-carboxamide isomerase; found in 1 microbe, among them Escherichia coli; source PathBank
(R)-2,3-Dihydroxy-isovalerate => (R) 2,3-Dihydroxy-3-methylvalerate; enzyme: Ketol-acid reductoisomerase (NADP(+)); found in 1 microbe, among them Escherichia coli; source PathBank
2-Aceto-2-hydroxy-butyrate => (R) 2,3-Dihydroxy-3-methylvalerate; enzyme: Ketol-acid reductoisomerase (NADP(+)); found in 1 microbe, among them Escherichia coli; source PathBank
alpha-D-mannose 6-phosphate => beta-D-Fructofuranose 6-phosphate; enzyme: Mannose-6-phosphate isomerase; found in 1 microbe, among them Escherichia coli; source PathBank
beta-D-Glucose 6-phosphate => beta-D-Fructofuranose 6-phosphate; enzyme: Glucose-6-phosphate isomerase; found in 1 microbe, among them Escherichia coli; source PathBank
beta-D-Fructofuranose 6-phosphate => alpha-D-mannose 6-phosphate; enzyme: Mannose-6-phosphate isomerase; found in 1 microbe, among them Escherichia coli; source PathBank
aldehydo-D-allose 6-phosphate => D-Allulose-6-phosphate; enzyme: Ribose-5-phosphate isomerase B; found in 1 microbe, among them Escherichia coli; source PathBank
beta-L-Rhamnose => L-Fuculose; enzyme: L-rhamnose isomerase; found in 1 microbe, among them Escherichia coli; source PathBank
2-Dehydropantoate => (R)-Pantoate; enzyme: Ketol-acid reductoisomerase (NADP(+)); found in 1 microbe, among them Escherichia coli; source PathBank
aldehydo-D-glucuronate => D-Fructofuranuronic acid; enzyme: Uronate isomerase; found in 1 microbe, among them Escherichia coli; source PathBank
Aldehydo-D-galacturonate => D-Tagaturonate; enzyme: Uronate isomerase; found in 1 microbe, among them Escherichia coli; source PathBank
(4S)-4-hydroxy-2,3-pentanedione 5-phosphate => 3-hydroxy-2,4-pentanedione 5-phosphate; enzyme: (4S)-4-hydroxy-5-phosphonooxypentane-2,3-dione isomerase; found in 1 microbe, among them Escherichia coli; source PathBank
D-Ribulose 5-phosphate => alpha-D-ribose 5-phosphate; enzyme: Ribose-5-phosphate isomerase A; found in 2 microbes, among them Escherichia coli; source PathBank
beta-D-Fructofuranose 6-phosphate => beta-D-Glucose 6-phosphate; enzyme: Glucose-6-phosphate isomerase; found in 1 microbe, among them Escherichia coli; source PathBank
1-Deoxy-D-xylulose 5-phosphate => 2-C-methyl-D-erythritol 4-phosphate; enzyme: 1-deoxy-D-xylulose 5-phosphate reductoisomerase; found in 1 microbe, among them Escherichia coli; source PathBank
S-Adenosylmethionine => Adenine; enzyme: S-adenosylmethionine:tRNA ribosyltransferase-isomerase; found in 1 microbe, among them Escherichia coli; source PathBank
(S)-2-Acetolactate => (R)-2,3-Dihydroxy-isovalerate; enzyme: Ketol-acid reductoisomerase (NADP(+)); found in 1 microbe, among them Escherichia coli; source PathBank
(S)-2-Acetolactate => 3-Hydroxy-3-methyl-2-oxobutanoic acid; enzyme: Ketol-acid reductoisomerase (NADP(+)); found in 1 microbe, among them Escherichia coli; source PathBank
D-arabinopyranose => D-Ribulose; enzyme: L-fucose isomerase; found in 1 microbe, among them Escherichia coli; source PathBank
L-Lyxopyranose => L-Xylulose; enzyme: L-rhamnose isomerase; found in 1 microbe, among them Escherichia coli; source PathBank
5-Methylthioribose 1-phosphate => 5-Methylthioribulose 1-phosphate; enzyme: Methylthioribose-1-phosphate isomerase; found in 1 microbe
alpha-D-Glucose => D-Glucose; enzyme: Uncharacterized isomerase YNR071C; found in 1 microbe; source PathBank
Fructose 6-phosphate => Glucose 6-phosphate; enzyme: Glucose-6-phosphate isomerase; found in 1 microbe, among them Saccharomyces cerevisiae; source PathBank
beta-D-Glucose 6-phosphate => Fructose 6-phosphate; enzyme: Glucose-6-phosphate isomerase; found in 1 microbe; source PathBank
Dihydroxyacetone phosphate => D-Glyceraldehyde 3-phosphate; enzyme: Triosephosphate isomerase; found in 1 microbe; source PathBank
Glucose 6-phosphate => beta-D-Fructofuranose 6-phosphate; enzyme: Glucose-6-phosphate isomerase; found in 1 microbe; source PathBank
Mannose 6-phosphate => beta-D-Fructose 6-phosphate; enzyme: Mannose-6-phosphate isomerase; found in 1 microbe; source PathBank
PhosphoribosylformiminoAICAR-phosphate => Phosphoribulosylformimino-AICAR-P; enzyme: 1-(5-phosphoribosyl)-5-[(5-phosphoribosylamino)methylideneamino] imidazole-4-carboxamide isomerase; found in 1 microbe, among them Saccharomyces cerevisiae; source PathBank
D-Ribulose 5-phosphate => alpha-D-ribose 5-phosphate; enzyme: Ribose-5-phosphate isomerase; found in 1 microbe; source PathBank
N-(5-phosphoribosyl)-anthranilate => 1-(2-carboxyphenylamino)-1-deoxy-D-ribulose 5-phosphate; enzyme: N-(5'-phosphoribosyl)anthranilate isomerase; found in 1 microbe
BPG => S-Lactoylglutathione; enzyme: Glyoxalase I; found in 1 microbe; source PathBank
beta-D-Fructose 6-phosphate => Glucose 6-phosphate; enzyme: Glucose-6-phosphate isomerase; found in 1 microbe; source PathBank
alpha-D-ribose 5-phosphate => D-Ribulose 5-phosphate; enzyme: Ribose-5-phosphate isomerase; found in 1 microbe
zymosterol => 5a-Cholesta-7,24-dien-3b-ol; enzyme: C-8 sterol isomerase ERG2; found in 1 microbe; source PathBank
alpha-D-mannose 6-phosphate => Fructose 6-phosphate; enzyme: Mannose-6-phosphate isomerase; found in 1 microbe, among them Escherichia coli; source PathBank
S-Adenosylmethionine => Adenine; enzyme: S-adenosylmethionine:tRNA ribosyltransferase-isomerase; found in 536 microbes, among them Listeria welshimeri, Burkholderia cenocepacia, Aeromonas hydrophila, Shewanella sp. ANA-3, Magnetococcus marinus, Francisella tularensis, Campylobacter fetus, Escherichia coli, Pelobacter carbinolicus, Chlorobium phaeobacteroides, Yersinia enterocolitica, Azoarcus sp. BH72, Shewanella sp. W3-18-1, Shewanella amazonensis, Marinobacter nauticus, Burkholderia mallei, Desulfovibrio vulgaris, Campylobacter jejuni, Prochlorococcus marinus, Streptococcus pyogenes, Lactococcus lactis, Streptococcus salivarius, Shewanella baltica, Clostridium thermocellum, Acinetobacter baumannii, Actinobacillus pleuropneumoniae, Burkholderia pseudomallei, Rhodobacter sphaeroides, Shewanella loihica, Herminiimonas arsenicoxydans, thermodenitrificans, Desulfotomaculum reducens, Burkholderia vietnamiensis, Chlorobium phaeovibrioides, Aeromonas salmonicida, Polynucleobacter necessarius, Enterobacter sp. 638, mendocina, Shewanella putrefaciens, Bradyrhizobium sp. ORS278, Candidatus Vesicomyosocius okutanii, Pelotomaculum thermopropionicum, Bradyrhizobium sp. BTAi1, Dichelobacter nodosus, Vibrio cholerae, Flavobacterium johnsoniae, Dehalococcoides sp. BAV1, Acidiphilium cryptum, Geobacter uraniireducens, Synechococcus sp. WH 7803, Synechococcus sp. RCC307, Clostridium botulinum, Legionella pneumophila, Thermotoga petrophila, Staphylococcus aureus, Clostridium kluyveri, Haemophilus influenzae, Sphingomonas wittichii, Brucella ovis, Pseudomonas putida, Psychrobacter sp. PRwf-1, Flavobacterium psychrophilum, Bacteroides vulgatus, Parabacteroides distasonis, Thermosipho melanesiensis, beijerinckii, Nitratiruptor sp. SB155-2, Janthinobacterium sp. Marseille, Klebsiella pneumoniae, Alkaliphilus metalliredigens, Sinorhizobium medicae, Pseudomonas aeruginosa, Marinomonas sp. MWYL1, Ochrobactrum anthropi, pseudotuberculosis, Bacillus cytotoxicus, Anaeromyxobacter sp. Fw109-5, Parvibaculum lavamentivorans, Xanthobacter autotrophicus, Cronobacter sakazakii, Vibrio campbellii, amyloliquefaciens, Citrobacter koseri, Streptococcus gordonii, Arcobacter butzleri, Rickettsia canadensis, Bacillus pumilus, Serratia proteamaculans, Rickettsia akari, Rickettsia rickettsii, Rickettsia bellii, Shewanella pealeana, Azorhizobium caulinodans, Dinoroseobacter shibae, Campylobacter concisus, Sorangium cellulosum, Gluconacetobacter diazotrophicus, burnetii, Lachnoclostridium phytofermentans, Neisseria meningitidis, Brucella canis, Salmonella enterica, Yersinia pestis, Bacillus weihenstephanensis, Methylobacterium extorquens, Acaryochloris marina, Brucella suis, Thermoanaerobacter sp. X514, Thermoanaerobacter pseudethanolicus, Xanthomonas campestris, Finegoldia magna, Caulobacter sp. K31, Heliobacterium modesticaldum, Shewanella halifaxensis, Francisella philomiragia, Xylella fastidiosa, Methylobacterium sp. 4-46, Haemophilus somnus, Lysinibacillus sphaericus, Streptococcus pneumoniae, Shewanella woodyi, Thermotoga sp. RQ2, Methylobacterium radiotolerans, Exiguobacterium sibiricum, Burkholderia ambifaria, Methylobacterium populi, Natranaerobius thermophilus, Beijerinckia indica, Burkholderia phymatum; source RHEA
Aldehydo-D-apiose => apulose; enzyme: D-apiose isomerase; found in 1 microbe, among them Pectobacterium atrosepticum; source RHEA